Reaction: secalciferol (MNXM1101169) + 2 an oxidized adrenodoxin (MNXM1195) + H2O (WATER) = calcidiol (MNXM1371240) + 2 H(+) (MNXM1) + O2 (MNXM735438) + 2 a reduced  adrenodoxin (MNXM804)
Mass and charge balanced.
Compounds:
- secalciferol (MNXM1101169; chebi:28818), C27H44O3, charge 0, SMILES C=C1CC[C@H](O)C/C1=C/C=C1\CCC[C@]2(C)[C@@H]([C@H](C)CC[C@@H](O)C(C)(C)O)CC[C@@H]12
- an oxidized adrenodoxin (MNXM1195; metacycM:Oxidized-adrenal-ferredoxins), Fe2S2*8, charge 2, SMILES [*][*][Fe+3]1([*][*])[S-2][Fe+3]([*][*])([*][*])[S-2]1
- H2O (WATER; mnx:WATER), H2O, charge 0, SMILES [H]O[H]
- calcidiol (MNXM1371240; chebi:17933), C27H44O2, charge 0, SMILES C=C1CC[C@H](O)C/C1=C/C=C1\CCC[C@]2(C)[C@@H]([C@H](C)CCCC(C)(C)O)CC[C@@H]12
- H(+) (MNXM1; mnx:PROTON), H, charge 1, SMILES [H+]
- O2 (MNXM735438; chebi:15379), O2, charge 0, SMILES O=O
- a reduced  adrenodoxin (MNXM804; metacycM:Reduced-adrenal-ferredoxins), Fe2S2*8, charge 1, SMILES [*][*][Fe+2]1([*][*])[S-2][Fe+3]([*][*])([*][*])[S-2]1

The same reaction in each source database:
- KEGG: Calcidiol + 2 Reduced adrenal ferredoxin + 2 H+ + Oxygen <=> Secalciferol + 2 Oxidized adrenal ferredoxin + H2O

Names: calcidiol,adrenodoxin:oxygen oxidoreductase (24-hydroxylating); vitamin D3 24-hydroxylase
EC numbers: 1.14.15.16 (vitamin D3 24-hydroxylase)
Source identifiers: KEGG R09516
MetaNetX MNXR150549
